MNXR187236: reaction in the MetaNetX namespace

Reaction: 4alpha-formyl-5alpha-cholest-7,24-dien-3beta-ol + 2 FERRICYTOCHROME-B5 + 2 H2O = 4alpha-methylhydroxy-5alpha-cholest-7,24-dien-3beta-ol + 2 FERROCYTOCHROME-B5 + O2
Not balanced or not checked.
Compounds:
- 4alpha-formyl-5alpha-cholest-7,24-dien-3beta-ol (MNXM10254; metacycM:CPD-23714), C28H44O2, charge 0, SMILES CC(C)=CCC[C@@H](C)[C@H]1CC[C@H]2C3=CC[C@H]4[C@H](C=O)[C@@H](O)CC[C@]4(C)[C@H]3CC[C@]12C
- FERRICYTOCHROME-B5 (MNXM726595; seedM:cpd27029), C34H30FeN4O4*, charge -1, SMILES [*][Fe-]123N4C5=CC6=C(C=C)C(C)=C(C=C7C(C)=C(CCC(=O)[O-])C(=[N+]71)[CH+]C1=C(CCC(=O)[O-])C(C)=C(C=C4C(C=C)=C5C)N12)N63
- H2O (WATER; mnx:WATER), H2O, charge 0, SMILES [H]O[H]
- 4alpha-methylhydroxy-5alpha-cholest-7,24-dien-3beta-ol (MNXM10261; metacycM:CPD-23713), C28H46O2, charge 0, SMILES CC(C)=CCC[C@@H](C)[C@H]1CC[C@H]2C3=CC[C@H]4[C@H](CO)[C@@H](O)CC[C@]4(C)[C@H]3CC[C@]12C
- FERROCYTOCHROME-B5 (MNXM726613; seedM:cpd27031), C34H30FeN4O4*, charge -2, SMILES [*][Fe-2]123N4C5=CC6=C(C=C)C(C)=C(C=C7C(C)=C(CCC(=O)[O-])C(=[N+]71)[CH+]C1=C(CCC(=O)[O-])C(C)=C(C=C4C(C=C)=C5C)N12)N63
- O2 (MNXM735438; chebi:15379), O2, charge 0, SMILES O=O

The same reaction in each source database:
- ModelSEED rxn47049: O2 + 2 H+ + 4alpha-hydroxymethyl-5alpha-cholesta-7,24-dien-3beta-ol + 2 FERROCYTOCHROME-B5 = 2 H2O + 4alpha-formyl-5alpha-cholesta-7,24-dien-3beta-ol + 2 FERRICYTOCHROME-B5
